AcOTAhal, Flavin-dependent halogenase (MITE MITE0000513; uniprot A0A2I7UGF8, genpept AUS29481.1)

Organism: Aspergillus carbonarius
Cluster: ochratoxin A (MIBiG BGC0002605)
Cofactors: FAD
Halogenation of ochratoxin B in the ochratoxin A pathway. No flavin reductase was identified in this gene cluster.

Reaction 1: halogenation. Single chlorination of ochratoxin B
  C[C@@H]1Cc2ccc(C(=O)N[C@@H](Cc3ccccc3)C(=O)O)c(O)c2C(=O)O1 => C[C@@H]1Cc2c(Cl)cc(C(=O)N[C@@H](Cc3ccccc3)C(=O)O)c(O)c2C(=O)O1 (Chlorination of ochratoxin B to ochratoxin A)
  reaction SMARTS: [#6:1]\[#6@:2]1-[#8:12]-[#6:10](=[#8:11])-[#6:9]2:[#6:4](:[#6:5]:[#6:6]:[#6:7](-[#6:14](-[#7:16]/[#6@:17](-[#6:25](-[#8:27])=[#8:26])-[#6:18]-[#6:19]3:[#6:24]:[#6:23]:[#6:22]:[#6:21]:[#6:20]:3)=[#8:15]):[#6:8]:2-[#8:13])-[#6:3]-1>>[#6:1]\[#6@:2]1-[#8:12]-[#6:10](=[#8:11])-[#6:9]2:[#6:4](:[#6:5](-[Cl]):[#6:6]:[#6:7](-[#6:14](-[#7:16]/[#6@:17](-[#6:25](-[#8:27])=[#8:26])-[#6:18]-[#6:19]3:[#6:20]:[#6:21]:[#6:22]:[#6:23]:[#6:24]:3)=[#8:15]):[#6:8]:2-[#8:13])-[#6:3]-1
  evidence: Knock-out studies; doi:10.1128/AEM.01209-16

References: doi:10.1128/AEM.01209-16